# diaminopimelate dehydrogenase
EC 1.4.1.16
Class: Oxidoreductases > Acting on the CH-NH2 group of donors > With NAD+ or NADP+ as acceptor
Systematic name: meso-2,6-diaminoheptanedioate:NADP+ oxidoreductase (deaminating)
Also called: meso-alpha,epsilon-diaminopimelate dehydrogenase; meso-diaminopimelate dehydrogenase

Reaction
- meso-2,6-diaminoheptanedioate + H2O + NADP+ = L-2-amino-6-oxoheptanedioate + NH3 + NADPH + H+

Reactions in KEGG
- meso-2,6-Diaminoheptanedioate + NADP+ + H2O <=> L-2-Amino-6-oxoheptanedioate + Ammonia + NADPH + H+ (R02755)

Substrates
- meso-2,6-diaminoheptanedioate; H2O; NADP+

Products
- L-2-amino-6-oxoheptanedioate; NH3; NADPH; H+

Pathways
- Lysine biosynthesis (map00300)
- Metabolic pathways (map01100)
- Biosynthesis of secondary metabolites (map01110)

Orthologs
- diaminopimelate dehydrogenase (dapdh, K03340)

History
- EC 1.4.1.16 created 1981

References
- Misono H et al. Occurrence of meso-alpha, epsilon-diaminopimelate dehydrogenase in Bacillus sphaericus. Biochem Biophys Res Commun 72:89-93 (1976) PMID:10904
- Misono H et al. Meso-alpha,epsilon-diaminopimelate D-dehydrogenase: distribution and the reaction product. J Bacteriol 137:22-7 (1979) PMID:762012
